MNXR162124: Phospholipase D (16:1(9Z)/18:0) (phosphatidylcholine)

Reaction: 1-9-hexadecenoyl-2-octadecanoyl-sn-glycerol-3-phosphate (MNXM1093535) + choline (MNXM90) = Phosphatidylcholine(16:1(9Z)/18:0) (MNXM1093735) + H2O (WATER)
Not balanced or not checked.

The same reaction in each source database:
- BiGG PLDPC_HDE_STC_c (Phospholipase D (16:1(9Z)/18:0) (phosphatidylcholine)): Choline C5H14NO + H+ + 1-9-hexadecenoyl-2-octadecanoyl-sn-glycerol-3-phosphate = H2O H2O + Phosphatidylcholine(16:1(9Z)/18:0)
